A human gene variant entry

[Variations]
  mutations; OmimVar: 615638

[Networks]
  Chromosome cohesion and segregation (nt06512)

[Diseases]
  Primary microcephaly (H00269)

This variant is NCAPD2 mutation.
KEGG variant 9918v1, Homo sapiens
Type: 
Gene: NCAPD2  non-SMC condensin I complex subunit D2

[References]
  Martin CA et al. Mutations in genes encoding condensin complex proteins cause microcephaly through decatenation failure at mitosis. Genes Dev 30:2158-2172 (2016) doi:10.1101/gad.286351.116
